A KEGG ortholog group

Functional classification
* KEGG Orthology (KO) > Brite Hierarchies > Protein families: metabolism > Lipid biosynthesis proteins
* Lipid biosynthesis proteins > Acyl-CoA synthetase > Long/very long chain acyl-CoA synthetase

The ortholog described above: fatty acid CoA ligase FadD36
KEGG ortholog K12429
Symbol: fadD36

Genes in model organisms
* Mycobacterium tuberculosis H37Rv: fadD36

Cross-references
* COG: COG0318
